Organism: Homo sapiens
Source: CollecTRI2
Regulator class: candidate transcription cofactor
Content: signed links from curated resources and from text mining of abstracts (ExTRI2); counts in brackets are statements of an increase or a decrease

Activated targets (1):
- ESRRA (estrogen related receptor alpha): ExTRI2; PMID 18331830

Repressed targets (1):
- HIF3A (hypoxia inducible factor 3 subunit alpha): ExTRI2 (1 up, 1 down); PMID 25340332

Targets with no sign in the literature, given a positive sign by the database's default rules (4):
- MYH3 (myosin heavy chain 3): ExTRI2; PMID 31746383
- NCOA3 (nuclear receptor coactivator 3): ExTRI2; PMID 35898549
- SIRT1 (sirtuin 1): ExTRI2; PMID 34907162
- TPM2 (tropomyosin 2): ExTRI2; PMID 31966463

Regulator: TNNI2 (troponin I2, fast skeletal type)
